Automatic matches of the figure's words to Homo sapiens gene names (unchecked): HK2, LDHA, GLS
Automatic matches of the figure's words to Mus musculus gene names (unchecked): Hk2, Ldha, Gls

Caption: Biosynthetic pathways branching from glycolysis in glucose-replete conditions. Glucose is the main precursor for glycolysis (blue arrows). Glycolytic enzymes are upregulated in many cancer types, leading to enhanced generation of glycolytic intermediates. These serve as precursors for numerous metabolic pathways (marked in red) necessary for the biosynthesis of cellular biomass (highlighted in grey). Excess glycolytic intermediates are converted to pyruvate and finally lactate, which is released. The conversion of pyruvate to acetyl-CoA, leading to full oxidation in mitochondria, is relatively decreased. Additionally, amino acid catabolism, primarily glutaminolysis, is required to meet the cancer cell’s demand for nitrogen and biosynthetic precursors. PPP, pentose phosphate pathway; HK2, hexokinase 2; PFK, phosphofructokinase; PKM2, pyruvate kinase M2; LDHA, lactate dehydrogenase A; GLS, glutaminase; TCA cycle, tricarboxylic acid cycle.
Paper: Flexibility and Adaptation of Cancer Cells in a Heterogenous Metabolic Microenvironment. Gabriele Grasmann, et al. Int J Mol Sci. 2021 Feb;22(3):1476. PMC7867260, F2
Pathway figure: Biosynthetic pathways branching from glycolysis in glucose-replete conditions
